Organism: Lupinus albus (White lupine) (Lupinus termis)

Sub-pathway: geranyl diphosphate from dimethylallyl diphosphate and isopentenyl diphosphate
Step 1 of 1: Farnesyl pyrophosphate synthase 1, gene FPS1, UniProt P49351, EC 2.5.1.10, 2.5.1.1
  isopentenyl diphosphate + dimethylallyl diphosphate = (2E)-geranyl diphosphate + diphosphate [RHEA:22408]
  isopentenyl diphosphate + (2E)-geranyl diphosphate = (2E,6E)-farnesyl diphosphate + diphosphate [RHEA:19361]
  Cofactors: Mg(2+)
  Location: Cytoplasm
Step 1 of 1: Farnesyl pyrophosphate synthase 2, gene FPS2, UniProt P49352, EC 2.5.1.10, 2.5.1.1
  isopentenyl diphosphate + dimethylallyl diphosphate = (2E)-geranyl diphosphate + diphosphate [RHEA:22408]
  isopentenyl diphosphate + (2E)-geranyl diphosphate = (2E,6E)-farnesyl diphosphate + diphosphate [RHEA:19361]
  Cofactors: Mg(2+)
  Location: Cytoplasm
  Function: Catalyzes the sequential condensation of isopentenyl pyrophosphate with the allylic pyrophosphates, dimethylallyl pyrophosphate, and then with the resultant geranylpyrophosphate to the ultimate product farnesyl pyrophosphate.

Pathway: geranyl diphosphate biosynthesis (isoprenoid biosynthesis) in Lupinus albus (White lupine) (Lupinus termis).
